Candidate Homo sapiens genes, from OCR of the figure and alias matching: MYD88, FADD, TAB2, TRAF2

Caption: (A) In Drosophila, gram-negative bacteria binding proteins (GNBPs) and peptidoglycan recognition proteins (PGRPs) have been shown to activate the Toll pathway in the presence of stimulants, such as fungi, yeast, lysine-type peptidoglycan (K-type PGN) and viruses. These recognition proteins signal downstream to Persephone (psh) and Grass. CLIP domain serine proteases (clip-SP) modulate the signaling after recognition as well. Sphinx1/2, Spheroide, and Spirit initiate the activation of Spätzle through the Spätzle processing enzyme (SPE). Spätzle binds to Toll which recruits three Death domain-containing molecules: MyD88, Tube, and Pelle. Pellino/Pellino homolog, perhaps, acts as a positive regulator of immunity by ubiquitinating Pelle. After which, TNF-receptor-associated factor (TRAF) signals to Dorsal-immune related factor (DIF), followed by signaling to Dorsal. The activation is facilitated by the degradation of Cactus through K48 ubiquitination. The transcription factor translocates to the nucleus in order to upregulate immune genes. The Toll pathway is highly conserved in: (B) Anopheles, (C) Aedes, and (D) Ixodes. The Toll pathway has been demonstrated to recognize Plasmodium berghei in (B) Anopheles and the Dengue virus in (C) Aedes. TRAF signaling initiates REL1 and REL1A /1B activity in (B) Anopheles and (C) Aedes, respectively. (A) On the other hand, the Drosophila IMD pathway recognizes primarily mono-diaminopimelic acid-type peptidoglycans (DAP-type PGN). Fas-associated protein with death domain (FADD) is recruited to IMD. FADD binds to the Death related ced-3/Nedd2-like caspase (Dredd)/CASPL1. Dredd can cleave IMD. Inhibitor of apoptosis (IAP) can also associate with Dredd/CASPL1. Effete, Uev1a, and Bendless play a role in the regulation of this step and caspar may also inhibit the activity of IMD-dependent transcription factors. TGF-β activated kinase (TAK1), TAK1 binding protein 2 (TAB2) complex forms as signaling continues. Two avenues may result from the IMD pathway: JNK or NF-κB. For NF-κB activation, Relish translocates to the nucleus to activate effector genes. There are several potential sites of ubiquitination throughout the IMD pathway: IMD, Dredd/CASPL1, and the IKK complex. Like the Toll pathway, the IMD pathway is found in many species: (B) Anopheles, (C) Aedes, and (D) Ixodes. P. falciparum and the dengue virus can trigger the IMD pathway in (B) Anopheles and (C) Aedes, respectively. While Relish is regulated by the IMD pathway in (A) Drosophila and (D) Ixodes, REL2, the homolog of Relish, acts as the transcription factor in (B) Anopheles and (C) Aedes. The third pathway is the JAK/STAT pathway. (A) A ligand derived from the unpaired (UPD) gene activates the pathway by binding to Domeless (Dome). Phosphorylated JAK promotes the dimerization of STAT. Dimerized STAT can proceed to the nucleus. Countering the activation, both SOCS and PIAS negatively regulate the JAK/STAT pathway. Though the JAK/STAT pathway is evolutionarily conserved across the organisms discussed, various pathogens have demonstrated the ability to activate the JAK-STAT pathway, such as: (B) Plasmodium vivax, (C) dengue virus and (D) A. phagocytophilum. For the Toll, IMD and JAK/STAT pathways, B. burgdorferi recognition in I. scapularis remains mostly elusive. The information illustrated here was obtained from gene sequences available at vectorbase (www.vectorbase.org) and the following articles: (, , , , , ).
Paper: THE “UBIQUITOUS” REALITY OF VECTOR IMMUNOLOGY. Maiara S. Severo, et al. Cell Microbiol. ;15(7):1070-1078. PMC3898176, Figure 2
Pathway figure: Toll pathway
